Adding Some “Splice” to Stress Eating: Autophagy, ESCRT and Alternative Splicing Orchestrate the Cellular Stress Response
Adding Some “Splice” to Stress Eating: Autophagy, ESCRT and Alternative Splicing Orchestrate the Cellular Stress Response. Elias Habib, et al. Genes (Basel). 2021 Aug;12(8):1196. PMC8393842, F1

The regulation of lysosomal-mediated degradation through the autophagy and multivesicular body (MVB) pathways. (A) The autophagy pathway is induced by AMP-activated protein kinase (AMPK) and inhibited by mammalian target of rapamycin (mTOR). Nutrient deprivation and oxidative stress promote AMPK activity, in turn activating the UNC-51 like kinase 1 (ULK1) complex, which then recruits Atg5, Atg7, Atg10 and phosphorylates Beclin1 to promote further recruitment of the PI3K/VPS34 complex to enable phagophore formation. CHMP4B is a core component of ESCRT-III that further assists in mediating phagophore closure. The fusion between the autophagosome with the lysosome is mediated by CHMP2B to form the autophagolysosome, which contains cytosolic content destined for degradation. The absence of functional CHMP4B (CHMP4B-mutant) and either knock-down of VPS4 expression (red down arrow) or expression of dominant negative VPS4 or TSG101 (TSG101-DN) prevents autophagosome-lysosome fusion resulting in autophagosome accumulation, and failure to degrade cargo such as the calcium-activated potassium channel 3.1 (KCa3.1). (B) The biogenesis of MVBs and sorting of ubiquitinated cargo is regulated through the ESCRT pathway. The ESCRT machinery are grouped into four categories: ESCRT-0, ESCRT-I, ESCRT-II, and ESCRT-III. TSG101 is a member of the ESCRT-I complex that facilitates the sorting of ubiquitinated membrane-bound proteins into early endosomes. The ESCRT machinery sequentially assembles on the late endosome where it mediates the biogenesis of MVB vesicles and the sorting of ubiquitinated membrane-bound proteins into intralumenal vesicles (ILVs), and the ESCRT-III complex is involved in the recruitment of BRO1/ALIX to assist in the biogenesis of ILVs. After the biogenesis of MVBs and the sorting of ubiquitinated proteins into ILVs, MVBs are then routed into the lysosome for degradation. Created with BioRender.com.

Possible Homo sapiens genes, matched automatically to the figure's text: MTOR, ULK1, ATG5, ATG7, ATG10, CHMP2B, CHMP4B, TSG101
